Phosphatidylinositol 3-kinase complex class IB, p110gamma/p87
Organism: Homo sapiens
Complex Portal accession: CPX-5987
Also called: Phosphatidylinositol 3-kinase complex class IB, p110gamma/p84
Assembly: Heterodimer

Uses 1-phosphatidyl-1D-myo-inositol 4,5-bisphosphate/PI(4,5)P2 (CHEBI:18348) as a substrate to generate the product 1-phosphatidyl-1D-myo-inositol 3,4,5-trisphosphate/PI(3,4,5)P3 (CHEBI:16618) which initiates major signaling pathways downstream. Also has serine/threonine protein kinase activity. Performs a central role in cellular signaling, mediating responses to growth factors and extracellular stimuli. Links G-protein coupled receptor activation to PIP3 production. Involved in immune, inflammatory and allergic responses.

Properties: PI3Ks are divided into 3 classes based on sequence homology between catalytic subunits and substrate specificity. The class I PI3Ks are further subdivided into two subclasses based on their regulatory subunits, with class IA consisting of three catalytic subunits (p110alpha (PIK3CA), beta(PIK3CB), and delta(PIK3CD)) which associate as obligate heterodimers with one of five different regulatory subunits (p85alpha (PIK3R1), p55alpha(PIK3R1), p50alpha(PIK3R1), p85beta(PIK3R2), and p55gamma(PIK3R3)) collectively referred to as p85, while the class IB consists of a single catalytic subunit, p110gamma (PIK3CG), that can associate with either of two regulatory subunits, p87 (PIK3R6) and p101(PIK3R5). The regulatory subunit maintains the catalytic subunit in an inactive state. Once RTKs are activated, the regulatory subunit binds phosphorylated sites on these receptors via its SH2 domain, leading to activation of the catalytic subunit.

Gene Ontology: immune response (GO:0006955); phosphatidylinositol 3-kinase complex, class IA (GO:0005943); 1-phosphatidylinositol-4-phosphate 3-kinase activity (GO:0035005); G protein-coupled receptor signaling pathway (GO:0007186)

Components:
1. PIK3CG (Phosphatidylinositol 4,5-bisphosphate 3-kinase catalytic subunit gamma isoform, UniProt P48736), 1 copy
2. PIK3R6 (Phosphoinositide 3-kinase regulatory subunit 6, UniProt Q5UE93), 1 copy

EC: 2.7.1.153, 2.7.11.1
Rhea reactions: RHEA:21292, RHEA:17989, RHEA:46608
Evidence: biological system reconstruction evidence based on inference from background scientific knowledge used in manual assertion (ECO:0005547)
References: PMID 20379207, PMID 24587488, PMID 10358071